Ionomycin (part 1 of 4)
Homo sapiens, Comparative Toxicogenomics Database, MeSH D015759

Ionomycin results in increased expression of mRNA:
- BACH2, CD55, CD69, EVI2A, PMAIP1 (PMID 24247028)
- CALCA, IL6 (PMID 20682585)
- IL2 (PMID 16055081)

Ionomycin results in increased activity of protein:
- CASP3 (PMID 29803841)
- HIF1A (PMID 20554536)
- TRPM4 (PMID 25047048)
- TRPV1 (PMID 11606325)

Ionomycin results in increased secretion of protein:
- GH1 (PMID 12471042)
- HEXB (PMID 19758318)
- IL2RA (PMID 8586487)

Ionomycin results in decreased expression of mRNA:
- ADM (PMID 20682585)

Ionomycin results in decreased expression of protein:
- ADM (PMID 20682585)

Ionomycin results in increased expression of protein:
- RCAN1 (PMID 12927602)

Ionomycin results in increased phosphorylation of protein:
- STK11 (PMID 33124469)

Interactions in context:
- [bathocuproine sulfonate co-treated with pyrrolidine dithiocarbamic acid] inhibits the reaction [[Tetradecanoylphorbol Acetate co-treated with Ionomycin] results in increased expression of ACTB mRNA] (PMID 15477007)
- [Tetradecanoylphorbol Acetate co-treated with Ionomycin] results in increased expression of ACTB mRNA (PMID 15477007)
- [Ionomycin co-treated with Lipopolysaccharides] results in decreased expression of ADM protein (PMID 20682585)
- [Calcium co-treated with Ionomycin] results in increased phosphorylation of AKT1 protein (PMID 28634229)
- CAMKK2 protein affects the reaction [[Calcium co-treated with Ionomycin] results in increased phosphorylation of AKT1 protein] (PMID 28634229)
- [Ionomycin co-treated with EGF protein] results in increased phosphorylation of AKT1 protein (PMID 22317921)
- PDK1 protein affects the reaction [[Calcium co-treated with Ionomycin] results in increased phosphorylation of AKT1 protein] (PMID 28634229)
- PX-866 inhibits the reaction [[Calcium co-treated with Ionomycin] results in increased phosphorylation of AKT1 protein] (PMID 28634229)
- STO 609 inhibits the reaction [[Calcium co-treated with Ionomycin] results in increased phosphorylation of AKT1 protein] (PMID 28634229)
- W 7 inhibits the reaction [[Calcium co-treated with Ionomycin] results in increased phosphorylation of AKT1 protein] (PMID 28634229)
- pyrrolidine dithiocarbamic acid inhibits the reaction [[Tetradecanoylphorbol Acetate co-treated with Ionomycin] results in increased expression of ARPC2 mRNA] (PMID 15477007)
- [Tetradecanoylphorbol Acetate co-treated with Ionomycin] results in increased expression of ARPC2 mRNA (PMID 15477007)
- [bathocuproine sulfonate co-treated with pyrrolidine dithiocarbamic acid] inhibits the reaction [[Tetradecanoylphorbol Acetate co-treated with Ionomycin] results in increased expression of ATF4 mRNA] (PMID 15477007)
- [Tetradecanoylphorbol Acetate co-treated with Ionomycin] results in increased expression of ATF4 mRNA (PMID 15477007)
- [Thapsigargin co-treated with Ionomycin] promotes the reaction [STIM1 protein binds to ATP2A3 protein] (PMID 18439569)
- [bathocuproine sulfonate co-treated with pyrrolidine dithiocarbamic acid] inhibits the reaction [[Tetradecanoylphorbol Acetate co-treated with Ionomycin] results in increased expression of BCL2A1 mRNA] (PMID 15477007)
- bathocuproine sulfonate inhibits the reaction [pyrrolidine dithiocarbamic acid inhibits the reaction [[Tetradecanoylphorbol Acetate co-treated with Ionomycin] results in increased expression of BCL2A1 mRNA]] (PMID 15477007)
- pyrrolidine dithiocarbamic acid inhibits the reaction [[Tetradecanoylphorbol Acetate co-treated with Ionomycin] results in increased expression of BCL2A1 mRNA] (PMID 15477007)
- [Tetradecanoylphorbol Acetate co-treated with Ionomycin] results in increased expression of BCL2A1 mRNA (PMID 15477007)
- [Ionomycin co-treated with Lipopolysaccharides] results in increased expression of CALCA protein (PMID 20682585)
- Ionomycin promotes the reaction [Lipopolysaccharides results in increased expression of CALCA mRNA] (PMID 20682585)
- Verapamil inhibits the reaction [[Ionomycin co-treated with Lipopolysaccharides] results in increased expression of CALCA protein] (PMID 20682585)
- [Ionomycin co-treated with Calcium co-treated with CAMK2D protein] results in increased activity of TRPM4 protein (PMID 33392831)
- Calcium deficiency inhibits the reaction [Ionomycin results in increased activity of CASP3 protein] (PMID 29803841)
- [Ionomycin co-treated with Tetradecanoylphorbol Acetate] results in increased activity of CASP3 protein (PMID 12165276)
- [bathocuproine sulfonate co-treated with pyrrolidine dithiocarbamic acid] inhibits the reaction [[Tetradecanoylphorbol Acetate co-treated with Ionomycin] results in decreased expression of CASP8 mRNA] (PMID 15477007)
- bathocuproine sulfonate inhibits the reaction [pyrrolidine dithiocarbamic acid inhibits the reaction [[Tetradecanoylphorbol Acetate co-treated with Ionomycin] results in decreased expression of CASP8 mRNA]] (PMID 15477007)
- [Ionomycin co-treated with Tetradecanoylphorbol Acetate] results in increased activity of CASP8 protein (PMID 12165276)
- pyrrolidine dithiocarbamic acid inhibits the reaction [[Tetradecanoylphorbol Acetate co-treated with Ionomycin] results in decreased expression of CASP8 mRNA] (PMID 15477007)
- [Tetradecanoylphorbol Acetate co-treated with Ionomycin] results in decreased expression of CASP8 mRNA (PMID 15477007)
- [Ionomycin co-treated with Tetradecanoylphorbol Acetate] results in increased secretion of CCL11 protein (PMID 17685462)
- sodium bichromate inhibits the reaction [[Ionomycin co-treated with Tetradecanoylphorbol Acetate] results in increased secretion of CCL11 protein] (PMID 17685462)
- [Tetradecanoylphorbol Acetate co-treated with Ionomycin] results in increased expression of CCL11 protein (PMID 17572062)
- [Ionomycin co-treated with Tetradecanoylphorbol Acetate] results in increased secretion of CCL2 protein (PMID 17685462)
- sodium bichromate inhibits the reaction [[Ionomycin co-treated with Tetradecanoylphorbol Acetate] results in increased secretion of CCL2 protein] (PMID 17685462)
- [Tetradecanoylphorbol Acetate co-treated with Ionomycin] results in increased expression of CCL2 protein (PMID 17572062)
- [bathocuproine sulfonate co-treated with pyrrolidine dithiocarbamic acid] inhibits the reaction [[Tetradecanoylphorbol Acetate co-treated with Ionomycin] results in increased expression of CCL3 mRNA] (PMID 15477007)
- [Ionomycin co-treated with Tetradecanoylphorbol Acetate] results in increased secretion of CCL3 protein (PMID 17685462)
- pyrrolidine dithiocarbamic acid inhibits the reaction [[Tetradecanoylphorbol Acetate co-treated with Ionomycin] results in increased expression of CCL3 mRNA] (PMID 15477007)
- [Tetradecanoylphorbol Acetate co-treated with Ionomycin] results in increased expression of CCL3 mRNA (PMID 15477007)
- [Tetradecanoylphorbol Acetate co-treated with Ionomycin] results in increased expression of CCL3 protein (PMID 17572062)
- [bathocuproine sulfonate co-treated with pyrrolidine dithiocarbamic acid] inhibits the reaction [[Tetradecanoylphorbol Acetate co-treated with Ionomycin] results in increased expression of CCL3L1 mRNA] (PMID 15477007)
- [Tetradecanoylphorbol Acetate co-treated with Ionomycin] results in increased expression of CCL3L1 mRNA (PMID 15477007)
- [Ionomycin co-treated with Tetradecanoylphorbol Acetate] results in increased secretion of CCL4 protein (PMID 17685462)
- sodium bichromate inhibits the reaction [[Ionomycin co-treated with Tetradecanoylphorbol Acetate] results in increased secretion of CCL4 protein] (PMID 17685462)
- [Tetradecanoylphorbol Acetate co-treated with Ionomycin] results in increased expression of CCL4 protein (PMID 17572062)
- [Ionomycin co-treated with Tetradecanoylphorbol Acetate] results in increased secretion of CCL5 protein (PMID 17685462)
- sodium bichromate inhibits the reaction [[Ionomycin co-treated with Tetradecanoylphorbol Acetate] results in increased secretion of CCL5 protein] (PMID 17685462)
- [Tetradecanoylphorbol Acetate co-treated with Ionomycin] results in increased expression of CCL5 protein (PMID 17572062)
- pyrrolidine dithiocarbamic acid inhibits the reaction [[Tetradecanoylphorbol Acetate co-treated with Ionomycin] results in decreased expression of CCNG1 mRNA] (PMID 15477007)
- [Tetradecanoylphorbol Acetate co-treated with Ionomycin] results in decreased expression of CCNG1 mRNA (PMID 15477007)
- [bathocuproine sulfonate co-treated with pyrrolidine dithiocarbamic acid] inhibits the reaction [[Tetradecanoylphorbol Acetate co-treated with Ionomycin] results in increased expression of CCT5 mRNA] (PMID 15477007)
- bathocuproine sulfonate inhibits the reaction [pyrrolidine dithiocarbamic acid inhibits the reaction [[Tetradecanoylphorbol Acetate co-treated with Ionomycin] results in increased expression of CCT5 mRNA]] (PMID 15477007)
- pyrrolidine dithiocarbamic acid inhibits the reaction [[Tetradecanoylphorbol Acetate co-treated with Ionomycin] results in increased expression of CCT5 mRNA] (PMID 15477007)
- [Tetradecanoylphorbol Acetate co-treated with Ionomycin] results in increased expression of CCT5 mRNA (PMID 15477007)
- [bathocuproine sulfonate co-treated with pyrrolidine dithiocarbamic acid] inhibits the reaction [[Tetradecanoylphorbol Acetate co-treated with Ionomycin] results in increased expression of CD200 mRNA] (PMID 15477007)
- pyrrolidine dithiocarbamic acid inhibits the reaction [[Tetradecanoylphorbol Acetate co-treated with Ionomycin] results in increased expression of CD200 mRNA] (PMID 15477007)
- [Tetradecanoylphorbol Acetate co-treated with Ionomycin] results in increased expression of CD200 mRNA (PMID 15477007)
- [bathocuproine sulfonate co-treated with pyrrolidine dithiocarbamic acid] inhibits the reaction [[Tetradecanoylphorbol Acetate co-treated with Ionomycin] results in increased expression of CD44 mRNA] (PMID 15477007)
- [Tetradecanoylphorbol Acetate co-treated with Ionomycin] results in increased expression of CD44 mRNA (PMID 15477007)
- [Trichloroacetic Acid co-treated with Tetradecanoylphorbol Acetate co-treated with Ionomycin] results in increased expression of CD69 protein (PMID 26343699)
- [diethyl maleate co-treated with IL4 protein co-treated with TNF protein co-treated with Ionomycin] results in increased expression of CD80 protein (PMID 31958493)
- [hexyl cinnamic aldehyde co-treated with IL4 protein co-treated with TNF protein co-treated with Ionomycin] results in increased expression of CD80 protein (PMID 31958493)
- [diethyl maleate co-treated with IL4 protein co-treated with TNF protein co-treated with Ionomycin] results in increased expression of CD86 protein (PMID 31958493)
- [hexyl cinnamic aldehyde co-treated with IL4 protein co-treated with TNF protein co-treated with Ionomycin] results in increased expression of CD86 protein (PMID 31958493)
- [IL4 protein co-treated with CSF2 protein co-treated with TNF protein co-treated with Ionomycin] results in increased expression of CD86 protein (PMID 37326882)
- PRKCB protein affects the reaction [[IL4 protein co-treated with CSF2 protein co-treated with TNF protein co-treated with Ionomycin] results in increased expression of CD86 protein] (PMID 37326882)
- [bathocuproine sulfonate co-treated with pyrrolidine dithiocarbamic acid] inhibits the reaction [[Tetradecanoylphorbol Acetate co-treated with Ionomycin] results in decreased expression of CDH17 mRNA] (PMID 15477007)
- pyrrolidine dithiocarbamic acid inhibits the reaction [[Tetradecanoylphorbol Acetate co-treated with Ionomycin] results in decreased expression of CDH17 mRNA] (PMID 15477007)
- [Tetradecanoylphorbol Acetate co-treated with Ionomycin] results in decreased expression of CDH17 mRNA (PMID 15477007)
- Egtazic Acid inhibits the reaction [Ionomycin results in decreased phosphorylation of and results in increased activity of CFL1 protein] (PMID 17303079)
- Ionomycin results in decreased phosphorylation of and results in increased activity of CFL1 protein (PMID 17303079)
- pyrrolidine dithiocarbamic acid inhibits the reaction [[Tetradecanoylphorbol Acetate co-treated with Ionomycin] results in decreased expression of CLN3 mRNA] (PMID 15477007)
- [Tetradecanoylphorbol Acetate co-treated with Ionomycin] results in decreased expression of CLN3 mRNA (PMID 15477007)
- pyrrolidine dithiocarbamic acid inhibits the reaction [[Tetradecanoylphorbol Acetate co-treated with Ionomycin] results in decreased expression of COL6A1 mRNA] (PMID 15477007)
- [Tetradecanoylphorbol Acetate co-treated with Ionomycin] results in decreased expression of COL6A1 mRNA (PMID 15477007)
- [bathocuproine sulfonate co-treated with pyrrolidine dithiocarbamic acid] inhibits the reaction [[Tetradecanoylphorbol Acetate co-treated with Ionomycin] results in increased expression of COMT mRNA] (PMID 15477007)
- [Tetradecanoylphorbol Acetate co-treated with Ionomycin] results in increased expression of COMT mRNA (PMID 15477007)
- [bathocuproine sulfonate co-treated with pyrrolidine dithiocarbamic acid] inhibits the reaction [[Tetradecanoylphorbol Acetate co-treated with Ionomycin] results in increased expression of CREM mRNA] (PMID 15477007)
- pyrrolidine dithiocarbamic acid inhibits the reaction [[Tetradecanoylphorbol Acetate co-treated with Ionomycin] results in increased expression of CREM mRNA] (PMID 15477007)
- [Tetradecanoylphorbol Acetate co-treated with Ionomycin] results in increased expression of CREM mRNA (PMID 15477007)
- [IL4 protein co-treated with CSF2 protein co-treated with TNF protein co-treated with Ionomycin] results in decreased expression of MIR146A mRNA (PMID 37326882)
- [IL4 protein co-treated with CSF2 protein co-treated with TNF protein co-treated with Ionomycin] results in increased expression of MIR27A mRNA (PMID 37326882)
- [Ionomycin co-treated with Tetradecanoylphorbol Acetate] results in increased secretion of CSF2 protein (PMID 17685462)
- sodium bichromate inhibits the reaction [[Ionomycin co-treated with Tetradecanoylphorbol Acetate] results in increased secretion of CSF2 protein] (PMID 17685462)
- [Tetradecanoylphorbol Acetate co-treated with Ionomycin] results in increased expression of CSF2 protein (PMID 17572062)
- Ionomycin promotes the reaction [EGF protein promotes the reaction [CSNK2A1 protein binds to SLC39A7 protein]] (PMID 22317921)
- pyrrolidine dithiocarbamic acid inhibits the reaction [[Tetradecanoylphorbol Acetate co-treated with Ionomycin] results in decreased expression of CTBP1 mRNA] (PMID 15477007)
- [Tetradecanoylphorbol Acetate co-treated with Ionomycin] results in decreased expression of CTBP1 mRNA (PMID 15477007)
- [bathocuproine sulfonate co-treated with pyrrolidine dithiocarbamic acid] inhibits the reaction [[Tetradecanoylphorbol Acetate co-treated with Ionomycin] results in decreased expression of CUL5 mRNA] (PMID 15477007)
- pyrrolidine dithiocarbamic acid inhibits the reaction [[Tetradecanoylphorbol Acetate co-treated with Ionomycin] results in decreased expression of CUL5 mRNA] (PMID 15477007)
- [Tetradecanoylphorbol Acetate co-treated with Ionomycin] results in decreased expression of CUL5 mRNA (PMID 15477007)
- [Ionomycin co-treated with Tetradecanoylphorbol Acetate] results in increased secretion of CXCL8 protein (PMID 17685462, 21075198)
- Ionomycin inhibits the reaction [3-amino-1,4-dimethyl-5H-pyrido(4,3-b)indole inhibits the reaction [Lipopolysaccharides results in increased expression of CXCL8 protein]] (PMID 18281166)
- Ionomycin promotes the reaction [Neurotensin results in increased expression of CXCL8 mRNA] (PMID 17000667)
- sodium bichromate inhibits the reaction [[Ionomycin co-treated with Tetradecanoylphorbol Acetate] results in increased secretion of CXCL8 protein] (PMID 17685462)
- [Tetradecanoylphorbol Acetate co-treated with Ionomycin] results in increased expression of CXCL8 mRNA (PMID 18434080)
- [Tetradecanoylphorbol Acetate co-treated with Ionomycin] results in increased expression of CXCL8 protein (PMID 17572062)
- [Ionomycin co-treated with Tetradecanoylphorbol Acetate] results in increased expression of and results in increased activity of DNMT1 protein (PMID 23775084)
- Okadaic Acid promotes the reaction [[Ionomycin co-treated with Tetradecanoylphorbol Acetate] results in increased expression of and results in increased activity of DNMT1 protein] (PMID 23775084)
- PPP2CA protein affects the reaction [[Ionomycin co-treated with Tetradecanoylphorbol Acetate] results in increased expression of and results in increased activity of DNMT1 protein] (PMID 23775084)
- PPP2CB protein affects the reaction [[Ionomycin co-treated with Tetradecanoylphorbol Acetate] results in increased expression of and results in increased activity of DNMT1 protein] (PMID 23775084)
- [Tetradecanoylphorbol Acetate co-treated with Ionomycin] promotes the reaction [[FOS protein binds to JUN protein] which binds to DPYD promoter] (PMID 15705907)
- [Tetradecanoylphorbol Acetate co-treated with Ionomycin] promotes the reaction [[FOS protein binds to JUN protein] which results in increased expression of DPYD mRNA] (PMID 15705907)
- [Tetradecanoylphorbol Acetate co-treated with Ionomycin] results in increased expression of DPYD mRNA (PMID 15705907)
- bathocuproine sulfonate inhibits the reaction [pyrrolidine dithiocarbamic acid inhibits the reaction [[Tetradecanoylphorbol Acetate co-treated with Ionomycin] results in increased expression of DUSP4 mRNA]] (PMID 15477007)
- pyrrolidine dithiocarbamic acid inhibits the reaction [[Tetradecanoylphorbol Acetate co-treated with Ionomycin] results in increased expression of DUSP4 mRNA] (PMID 15477007)
- [Tetradecanoylphorbol Acetate co-treated with Ionomycin] results in increased expression of DUSP4 mRNA (PMID 15477007)
- [Ionomycin co-treated with EGF protein] results in increased phosphorylation of MAPK1 protein (PMID 22317921)
- [Ionomycin co-treated with EGF protein] results in increased phosphorylation of MAPK3 protein (PMID 22317921)
- [Ionomycin results in increased abundance of Calcium] which results in increased expression of EGR1 protein (PMID 12517959)
- [bathocuproine sulfonate co-treated with pyrrolidine dithiocarbamic acid] inhibits the reaction [[Tetradecanoylphorbol Acetate co-treated with Ionomycin] results in increased expression of EGR2 mRNA] (PMID 15477007)
- pyrrolidine dithiocarbamic acid inhibits the reaction [[Tetradecanoylphorbol Acetate co-treated with Ionomycin] results in increased expression of EGR2 mRNA] (PMID 15477007)
- [Tetradecanoylphorbol Acetate co-treated with Ionomycin] results in increased expression of EGR2 mRNA (PMID 15477007)
- Tamoxifen inhibits the reaction [[Tetradecanoylphorbol Acetate co-treated with Ionomycin co-treated with Estradiol] results in decreased expression of FASLG mRNA] (PMID 20529085)
- [Tetradecanoylphorbol Acetate co-treated with Ionomycin co-treated with Estradiol] results in decreased expression of FASLG mRNA (PMID 20529085)
- [Tetradecanoylphorbol Acetate co-treated with Ionomycin co-treated with Estradiol] results in decreased expression of FASLG protein (PMID 20529085)
- [Tetradecanoylphorbol Acetate co-treated with Ionomycin co-treated with Testosterone] results in increased expression of FASLG mRNA (PMID 20529085)
- [Tetradecanoylphorbol Acetate co-treated with Ionomycin co-treated with Testosterone] results in increased expression of FASLG protein (PMID 20529085)
- bathocuproine sulfonate inhibits the reaction [pyrrolidine dithiocarbamic acid inhibits the reaction [[Tetradecanoylphorbol Acetate co-treated with Ionomycin] results in increased expression of FOS protein]] (PMID 15477007)
- Capsaicin inhibits the reaction [[Tetradecanoylphorbol Acetate co-treated with Ionomycin] results in increased expression of FOS protein] (PMID 9580328)
- pyrrolidine dithiocarbamic acid inhibits the reaction [[Tetradecanoylphorbol Acetate co-treated with Ionomycin] results in increased expression of FOS protein] (PMID 15477007)
- [Tetradecanoylphorbol Acetate co-treated with Ionomycin] results in increased expression of FOS protein (PMID 15477007, 9580328)
- pyrrolidine dithiocarbamic acid inhibits the reaction [[Tetradecanoylphorbol Acetate co-treated with Ionomycin] results in increased expression of FOSL2 mRNA] (PMID 15477007)
- [Tetradecanoylphorbol Acetate co-treated with Ionomycin] results in increased expression of FOSL2 mRNA (PMID 15477007)
- [bathocuproine sulfonate co-treated with pyrrolidine dithiocarbamic acid] inhibits the reaction [[Tetradecanoylphorbol Acetate co-treated with Ionomycin] results in decreased expression of FYB1 mRNA] (PMID 15477007)
- pyrrolidine dithiocarbamic acid inhibits the reaction [[Tetradecanoylphorbol Acetate co-treated with Ionomycin] results in decreased expression of FYB1 mRNA] (PMID 15477007)
- [Tetradecanoylphorbol Acetate co-treated with Ionomycin] results in decreased expression of FYB1 mRNA (PMID 15477007)
- [bathocuproine sulfonate co-treated with pyrrolidine dithiocarbamic acid] inhibits the reaction [[Tetradecanoylphorbol Acetate co-treated with Ionomycin] results in decreased expression of GFRA2 mRNA] (PMID 15477007)
- pyrrolidine dithiocarbamic acid inhibits the reaction [[Tetradecanoylphorbol Acetate co-treated with Ionomycin] results in decreased expression of GFRA2 mRNA] (PMID 15477007)
- [Tetradecanoylphorbol Acetate co-treated with Ionomycin] results in decreased expression of GFRA2 mRNA (PMID 15477007)
- [bathocuproine sulfonate co-treated with pyrrolidine dithiocarbamic acid] inhibits the reaction [[Tetradecanoylphorbol Acetate co-treated with Ionomycin] results in decreased expression of GNLY mRNA] (PMID 15477007)
- pyrrolidine dithiocarbamic acid inhibits the reaction [[Tetradecanoylphorbol Acetate co-treated with Ionomycin] results in decreased expression of GNLY mRNA] (PMID 15477007)
- [Tetradecanoylphorbol Acetate co-treated with Ionomycin] results in decreased expression of GNLY mRNA (PMID 15477007)
- [bathocuproine sulfonate co-treated with pyrrolidine dithiocarbamic acid] inhibits the reaction [[Tetradecanoylphorbol Acetate co-treated with Ionomycin] results in increased expression of HADHA mRNA] (PMID 15477007)
- [Tetradecanoylphorbol Acetate co-treated with Ionomycin] results in increased expression of HADHA mRNA (PMID 15477007)
- pyrrolidine dithiocarbamic acid inhibits the reaction [[Tetradecanoylphorbol Acetate co-treated with Ionomycin] results in decreased expression of HARS1 mRNA] (PMID 15477007)
- [Tetradecanoylphorbol Acetate co-treated with Ionomycin] results in decreased expression of HARS1 mRNA (PMID 15477007)
- [bathocuproine sulfonate co-treated with pyrrolidine dithiocarbamic acid] inhibits the reaction [[Tetradecanoylphorbol Acetate co-treated with Ionomycin] results in increased expression of HCK mRNA] (PMID 15477007)
- [Tetradecanoylphorbol Acetate co-treated with Ionomycin] results in increased expression of HCK mRNA (PMID 15477007)
